zingiberene
organism not stated, Comparative Toxicogenomics Database, MeSH C477983

Zingiberene results in decreased activity of protein:
- MAOA (PMID 29844252)
